Organism: Stutzerimonas stutzeri (strain A1501) (Pseudomonas stutzeri)

Sub-pathway: AMP from adenine
Step 1 of 1: Adenine phosphoribosyltransferase, gene apt (PST_1828), UniProt A4VKK1, EC 2.4.2.7
  AMP + diphosphate = 5-phospho-alpha-D-ribose 1-diphosphate + adenine [RHEA:16609]
  Location: Cytoplasm
  Function: Catalyzes a salvage reaction resulting in the formation of AMP, that is energically less costly than de novo synthesis.
  Evidence for the pathway: by sequence model

Pathway: AMP biosynthesis via salvage pathway (purine metabolism) in Stutzerimonas stutzeri (strain A1501) (Pseudomonas stutzeri).
